MNXR175759: RXN-1023.c

Reaction: LONG-CHAIN-KETONE = Secondary-Alcohols
Not balanced or not checked.

The same reaction in each source database:
- ModelSEED rxn20885 (RXN-1023.c): Secondary-Alcohols = 2 H+ + LONG-CHAIN-KETONE
